Regulon: WOR1 regulon
Organism: Candida albicans SC5314
Source: YEASTRACT+ (part 1 of 2)
Targets: 2338 genes: 319 with DNA binding evidence, 2110 with expression evidence, 91 with both
Sign: positive means that the factor raises the gene's expression
Systematic name: C1_10150W_A
Product: transcription factor WOR1

RT-PCR - wt vs mutant promoter sequence (direct evidence; PMID 16899543). Strain SC5314. Condition: White cells. Genes negatively regulated (2):
EFG1, WH11

RT-PCR - wt vs mutant promoter sequence (direct evidence; PMID 16899543). Strain SC5314. Condition: White cells. Genes positively regulated (2):
OP4, SAP1

ChIP (direct evidence; PMID 16899543). Strain SC5314. Condition: Opaque cells. Genes bound (1):
WOR1

ChIP (direct evidence; PMID 29337983). Strain JYC5. Condition: SC medium 37.C. Genes bound (1):
WOR1

ChIP (direct evidence; PMID 29337983). Strain JYC5. Condition: SC growth at room temperature. Genes bound (1):
WOR1

ChIP (direct evidence; PMID 29337983). Strain JYC5. Condition: SCD growth at room temperature. Genes bound (1):
WOR1

ChIP (direct evidence; PMID 17880264). Strain SC5314. Condition: Opaque cells. Genes bound (208):
AAF1, ADAEC, ADH3, AGA1, AHR1, ALK2, ALO1, ALS6, ARO10, ARR3, BCR1, BMT3, BNI1, BRG1, BUD20, C1_00790W_A, C1_02370C_A, C1_02730W_A, IFD1, C1_05150C_A, C1_05520W_A, C1_05900W_A, C1_06320W_A, C1_07980C_A, C1_09320C_A,
C1_09330W_A, C1_09540W_A, C1_09570W_A, C1_10140C_A, C1_10350C_A, C1_10840C_A, C1_10850W_A, CWP419, ZMS1, C2_01220W_A, C2_01750C_A, C2_02260W_A, C2_03530W_A, MNN42, C2_03700W_A, MNN41, C2_05640W_A, C2_05860C_A, C2_06320W_A, C2_06930C_A, C2_07720C_A, C2_08990C_A, C3_01230C_A, C3_02660W_A, C3_04730C_A,
C3_05160C_A, C3_05320W_A, C3_05990C_A, C3_06950W_A, C3_07280C_A, C3_07290W_A, C3_07550C_A, C4_00950C_A, C4_02740W_A, C4_03770W_A, C4_04020C_A, SEM1, UBC13, C5_01110W_A, C5_02640W_A, C5_03140C_A, C5_03150W_A, C5_03170C_A, C5_03260C_A, C5_03410C_A, C5_03430W_A, C5_03940C_A, C5_03950W_A, C5_04050W_A, C5_04140W_A,
C6_00290W_A, C6_00810C_A, C6_03600C_A, C7_00760C_A, C7_00770W_A, C7_00780W_A, C7_01680C_A, C7_01690W_A, C7_04210C_A, CAM1, CAN2, CDR1, CFL4, CHT2, CHT3, CLN3, CRZ2, CR_00130C_A, CR_00310C_A, CR_02510W_A, CR_02630C_A, CR_03510W_A, CR_04820W_A, CR_06450W_A, CR_07840C_A,
CR_07850W_A, CTF18, CUP2, CUP9, CZF1, DAG7, DAP2, DIP5, DPB2, DPP1, DYN1, EFG1, EMC9, ENA21, ERG3, FAA21, FAA4, FAV2, FGR17, FTR1, GAL102, GAL7, GAP1, GAP4, GIT2,
GLN1, GNP3, GRF10, GSP1, HAC1, HGC1, HGT2, HNM1, HNM4, HSP31, HSP70, HYR1, IFA14, IFF6, IFF8, INO1, IPT1, JEN2, MDR1, MET28, MIR1, MNN1, MNN12, MNN14, MNN4,
OFI1, OLE1, OPI1, OPT1, PGA28, PGA31, PGA34, PGA53, PHO84, PHO91, PIR1, PMA1, PMC1, PMT1, PMT5, PTC8, PTH2, PTK2, PTP3, PUT4, RBE1, RBR3, REP1, RFG1, RGS2,
RHB1, RME1, RMS1, RPL8B, RPS27A, RTA2, SAP2, SDS24, SHA3, SIM1, SPE2, SRR1, SSP96, STE2, SUN41, SUT1, SYG1, TCC1, TEF4, TRS33, UEC1, VAC7, VRG4, WHI3, WOR1,
WOR2, WOR3, WOR4, XUT1, YHB1, YVC1, YWP1, ZRT2

ChIP (direct evidence; PMID 23855748). Strain SC5314. Condition: Opaque cells. Genes bound (148):
AAF1, ADAEC, ADH3, AGA1, AHR1, ALG6, ALK2, ALO1, BMT3, BRG1, BUD20, BUD5, C1_00790W_A, C1_02370C_A, C1_02730W_A, IFD1, C1_05150C_A, C1_05520W_A, C1_05900W_A, C1_06320W_A, C1_09320C_A, C1_09330W_A, C1_09540W_A, C1_09570W_A, C1_10140C_A,
C1_10580C_A, ZMS1, C2_03530W_A, MNN42, C2_03700W_A, MNN41, C2_05640W_A, C2_06320W_A, C2_06930C_A, C2_07720C_A, C2_08990C_A, C3_02660W_A, C3_05160C_A, C3_05320W_A, C3_05990C_A, C3_06950W_A, C3_07550C_A, C4_00950C_A, C4_03770W_A, C4_03960W_A, C4_04020C_A, C4_04400C_A, C5_01110W_A, C5_02640W_A, C5_03170C_A,
C5_03410C_A, C5_03430W_A, CSU52, C5_04140W_A, C6_00290W_A, C6_00810C_A, C6_03600C_A, C7_01680C_A, C7_01690W_A, C7_04210C_A, CAM1, CDR1, CFL4, CHT2, CHT3, CLN3, CRZ2, CR_00130C_A, CR_02510W_A, CR_02630C_A, CR_03510W_A, CR_06140W_A, CTF18, CUP9, CYC3,
CZF1, DAG7, DPP1, DYN1, EFG1, EMC9, FAA4, FCY23, FGR17, FTR1, GAL1, GAL102, GAL7, GAP4, GRF10, GSP1, HGC1, HGT2, HNM4, HYR1, IFA14, IFF6, INO1, IPT1, JEN2,
MDG1, MDR1, MIR1, MNN1, MNN12, NRG1, OFI1, OPT1, PGA31, PGA34, PGA53, PGA56, PHO84, PIR1, PMA1, PTC8, PTH2, PTK2, PUT4, PYC2, RBE1, RBR2, RBR3, REP1, RFG1,
RGS2, RHB1, RMS1, RPL8B, RPS27A, RTA2, SHA3, SIM1, SRR1, STE2, SUN41, TCC1, UEC1, UME6, VRG4, VTC3, WOR1, WOR2, WOR3, WOR4, YVC1, YWP1, ZCF1

Tandem affinity HBH purification coupled with mass spectroscopy (direct evidence; PMID 29337983). Strain SC5314. Condition: YPM + 4microM biotin. Genes bound (101):
ARD, ASN1, C1_00160C_A, C1_03370W_A, C1_10880W_A, C1_12240C_A, CGA1, C1_14450C_A, C2_00350W_A, ZRC1, SNF6, C2_07370W_A, C2_08700C_A, C2_10050W_A, C3_02190C_A, PRE7, SLX4, C4_04660C_A, C5_02110W_A, C5_03150W_A, C6_02450W_A, C6_03260W_A, C6_04250W_A, C7_02130W_A, CBF1,
CDC15, CDC19, CR_02510W_A, CYT1, EFG1, ENO1, GCV2, GLN1, GLO2, GLY1, GPH1, GPM1, GZF3, HHO1, HMO1, HNT1, HRK1, HSE1, HSP90, HXK2, IPP1, KTR4, LSC2, LYS22, MAL2,
MET6, MIS11, NCS2, NHP6A, NOP1, NOP5, NRG1, PCK1, PGI1, PHO4, PMC1, PMM1, PRE2, PTC2, RCT1, RNR21, RPL13, RPL20B, RPL24A, RPL35, RPL43A, RPN6, RPS12, RPS17B, RPS21,
RPS4A, SAM2, SKP1, SMT3, SNF5, SNT1, SPT5, SSA2, SSN6, STE23, STP2, TAF14, TCC1, TIF, TKL1, TPI1, TUB1, TUB2, TUP1, UCF1, WH11, WHI3, WOR3, XYL2, YHB1,
ZCF31

Northern blot - wt vs TF overexpression (indirect evidence; PMID 16899543). Strain SC5314. Condition: White cells. Genes positively regulated (1):
WOR1

Northern blot - wt vs TF overexpression (indirect evidence; PMID 16905649). Strain SC5314. Condition: White cells. Genes positively regulated (1):
WOR1

RT-PCR - wt vs TF mutant (indirect evidence; PMID 21498642). Strain SC5314. Condition: Biofilm. Genes positively regulated (6):
CEK1, CSH1, EAP1, RBT1, RBT5, SUN41

RT-PCR - wt vs TF overexpression (indirect evidence; PMID 33350590). Strain CAF2-1. Condition: Low iron (GMM + 20 microM FeCl3) at 22.C for 6h. Genes positively regulated (3):
FET3, FET31, FET34

RT-PCR - wt vs TF overexpression (indirect evidence; PMID 33350590). Strain CAF2-1. Condition: Low iron (GMM + 20 microM FeCl3) at 37.C for 3h. Genes positively regulated (3):
FET3, FET31, FET34

RT-PCR - wt vs TF overexpression (indirect evidence; PMID 33350590). Strain CAF2-1. Condition: YPD agar at 22.C for 1 day. Genes positively regulated (4):
FET3, FET31, FET33, FTH1

RT-PCR - wt vs TF overexpression (indirect evidence; PMID 33350590). Strain CAF2-1. Condition: YPD agar at 37.C for 1 day. Genes positively regulated (6):
FET3, FET31, FET33, FET34, FTH1, FTR1

RT-PCR - wt vs TF overexpression (indirect evidence; PMID 33350590). Strain SC5314. Condition: YPD at 22.C for 1 day. Genes positively regulated (3):
FET3, FET31, FTR1

RT-PCR - wt vs TF overexpression (indirect evidence; PMID 33350590). Strain SC5314. Condition: YPD at 37.C for 1 day. Genes positively regulated (6):
FET3, FET31, FET33, FET34, FTH1, FTR1

RT-PCR - wt vs TF overexpression (indirect evidence; PMID 33350590). Strain SC5314. Condition: glucose minimal media - low ammonia for 6 h at 22.C, 20 microM FeCl3. Genes positively regulated (5):
FET3, FET31, FET33, FET34, FET99

RT-PCR - wt vs TF overexpression (indirect evidence; PMID 33350590). Strain SC5314. Condition: glucose minimal media - low ammonia for 6 h at 22.C, 300 microM FeCl3. Genes positively regulated (3):
FET3, FET34, FET99

RT-PCR - wt vs TF overexpression (indirect evidence; PMID 33350590). Strain SC5314. Condition: glucose minimal media - low ammonia for 3 h at 37.C, 20 microM FeCl3. Genes positively regulated (5):
FET3, FET31, FET33, FET34, FET99

RT-PCR - wt vs TF overexpression (indirect evidence; PMID 33350590). Strain SC5314. Condition: glucose minimal media - low ammonia for 3 h at 37.C, 300 microM FeCl3. Genes positively regulated (4):
FET3, FET31, FET34, FET99

RT-PCR - wt vs TF overexpression (indirect evidence; PMID 33350590). Strain SC5314. Condition: glucose minimal media for 3 h at 37.C, 300 microM FeCl3. Genes positively regulated (1):
FET31

RT-PCR - wt vs TF overexpression (indirect evidence; PMID 33350590). Strain CAF2-1. Condition: Low iron (GMM + 20 microM FeCl3) at 22.C for 6h. Genes negatively regulated (3):
FET99, FTR1, FTR2

RT-PCR - wt vs TF overexpression (indirect evidence; PMID 33350590). Strain CAF2-1. Condition: Low iron (GMM + 20 microM FeCl3) at 37.C for 3h. Genes negatively regulated (3):
FET99, FTR1, FTR2

RT-PCR - wt vs TF overexpression (indirect evidence; PMID 33350590). Strain SC5314. Condition: glucose minimal media for 6 h at 22.C, 20 microM FeCl3. Genes negatively regulated (2):
FET99, FTR1

RT-PCR - wt vs TF overexpression (indirect evidence; PMID 33350590). Strain SC5314. Condition: glucose minimal media for 3 h at 37.C, 20 microM FeCl3. Genes negatively regulated (2):
FET99, FTR1

RT-PCR - wt vs TF overexpression (indirect evidence; PMID 33350590). Strain SC5314. Condition: glucose minimal media for 6 h at 22.C, 300 microM FeCl3. Genes negatively regulated (1):
FET99

RT-PCR - wt vs TF overexpression (indirect evidence; PMID 33350590). Strain SC5314. Condition: glucose minimal media for 3 h at 37.C, 300 microM FeCl3. Genes negatively regulated (1):
FET99

RT-PCR - wt vs TF overexpression (indirect evidence; PMID 33350590). Strain SC5314. Condition: glucose minimal media - low ammonia for 6 h at 22.C, 300 microM FeCl3. Genes negatively regulated (2):
FTR1, FTR2

RT-PCR - wt vs TF overexpression (indirect evidence; PMID 33350590). Strain CAF2-1. Condition: YPD agar at 37.C for 1 day. Genes negatively regulated (1):
FTR2

RT-PCR - wt vs TF overexpression (indirect evidence; PMID 33350590). Strain SC5314. Condition: YPD at 22.C for 1 day. Genes negatively regulated (1):
FTR2

RT-PCR - wt vs TF overexpression (indirect evidence; PMID 33350590). Strain SC5314. Condition: glucose minimal media - low ammonia for 6 h at 22.C, 20 microM FeCl3. Genes negatively regulated (1):
FTR2

RT-PCR - wt vs TF overexpression (indirect evidence; PMID 33350590). Strain SC5314. Condition: glucose minimal media - low ammonia for 3 h at 37.C, 20 microM FeCl3. Genes negatively regulated (1):
FTR2

RT-PCR - wt vs TF overexpression (indirect evidence; PMID 33350590). Strain SC5314. Condition: glucose minimal media - low ammonia for 3 h at 37.C, 300 microM FeCl3. Genes negatively regulated (1):
FTR2

RT-PCR - wt vs TF overexpression (indirect evidence; PMID 34599586). Strain CAI4 . Condition: YPD, pH 7.5 for 4h. Genes negatively regulated (1):
RIM101

Microarray analysis - wt vs TF mutant (indirect evidence; PMID 23637598). Strain SC5314. Condition: Pheromone - Biofilm. Genes negatively regulated (86):
ALK8, ARG3, ASG7, C1_01210W_A, C1_04470C_A, C1_05920W_A, C1_06150W_A, C1_06160W_A, C1_06220C_A, C1_07040C_A, C1_09430W_A, C1_10810W_A, C1_10980W_A, C2_00760C_A, C2_02220C_A, MNN41, C2_04430W_A, C2_04440W_A, C2_04450W_A, C2_07790C_A, C2_08260W_A, IRF1, ECS1, C2_10730W_A, C3_01260C_A,
C3_03460C_A, C3_04450C_A, C4_03000C_A, C4_03500C_A, C4_04140W_A, C4_05200C_A, C5_02520W_A, C5_03430W_A, C5_03730W_A, C6_00810C_A, C7_03150W_A, C7_04070C_A, C7_04080C_A, CEK1, CEK2, CFL11, CPH1, CPP1, CR_01630C_A, CR_02340W_A, CR_09090C_A, CR_09930W_A, CST5, EAP1, FAV1,
FAV2, FAV3, FGR23, FIG1, FUS1, GPX1, HAC1, HGC1, HST6, HWP1, IFA14, IFF11, IML2, KAR4, KCH1, MNN45, ORF298, PBR1, PGA11, PGA23, PGA61, PRM1, RAM1, RBT1, SAP30,
SAP4, SAP5, SAP6, SAP7, SST2, STE2, STE50, USO5, WSC4, XOG1, ZCF26

Microarray analysis - wt vs TF mutant (indirect evidence; PMID 23637598). Strain SC5314. Condition: Pheromone - Biofilm. Genes positively regulated (59):
AOX2, C1_07490C_A, C1_13180W_A, C2_02050C_A, C2_05390C_A, C2_08350C_A, C2_09180W_A, C3_02390W_A, C3_05330C_A, C3_07540C_A, CAC1, C4_03760W_A, C4_05000W_A, C5_02780W_A, C6_00940C_A, C6_02490C_A, CCN1, CDC54, CDC6, CHT2, CR_06650C_A, CR_06920W_A, CSM3, CTF8, DPB2,
DUT1, ESC4, GIN1, HCM1, HHF22, HHT2, HHT21, HTA2, INT1, IRR1, KIP2, MCD1, MCM2, MCM6, MPH1, MSH6, NRM1, OGG1, PCL2, PGA38, PGA6, PMS1, POL1, POL2, POL30,
PRI2, PSF1, RAD51, RNR1, SMC2, SMC3, TOS4, YBL053, YOX1

Microarray analysis - TF Over-expression vs WT (indirect evidence; PMID 23855748). Strain AHY136. Condition: Grown on synthetic complete media supplemented with 100 μg/mL uridine and 2% glucose at 25°C. Transcription factor gene overexpression. Genes positively regulated (1191):
AAF1, ABC1, ABD1, ABP140, ACB1, ADA2, ADE1, ADE13, ADE2, ADE4, ADE6, AGE3, AGP3, AKL1, ALS1, ALS5, ALS6, ALT1, AMO2, APM4, AQY1, ARC19, ARC35, ARG11, ARG3,
ARG4, ARG5,6, ARO2, ARO3, ARO8, ARP1, ARR3, ARX1, ASM3, ASR3, ATF1, ATX1, AUT7, AVT4, BAT21, BCK1, BET2, BIO32, BLM3, BRE1, BRF1, BRN1, BTS1, BUD21, BUD22,
BUD5, BUL1, BUL4, BZZ1, C1_00160C_A, C1_00310W_A, C1_00320W_A, NAA25, C1_00450C_A, C1_00470C_A, C1_00520W_A, C1_00540C_A, C1_00660C_A, TRI1, C1_01160C_A, C1_01180C_A, C1_01210W_A, C1_01300W_A, C1_01400C_A, C1_01490W_A, C1_01530C_A, C1_01540W_A, C1_01620C_A, C1_01850C_A, C1_01860W_A,
C1_01890C_A, C1_01900C_A, C1_01910W_A, C1_02060W_A, C1_02090C_A, ATG5, C1_02650W_A, C1_02720W_A, C1_02890C_A, C1_02900C_A, ATG17, C1_02950W_A, C1_02970W_A, C1_03040W_A, C1_03050W_A, C1_03120W_A, C1_03240W_A, C1_03280W_A, C1_03400W_A, C1_03460C_A, C1_03630W_A, C1_03790C_A, C1_04040C_A, C1_04110W_A, C1_04510W_A,
C1_04700C_A, C1_04710C_A, C1_04790W_A, C1_05100W_A, C1_05160C_A, C1_05190C_A, C1_05280W_A, C1_05360C_A, C1_05370C_A, C1_05380C_A, C1_05750C_A, RSC9, C1_05800C_A, C1_05930C_A, C1_06440C_A, C1_06510C_A, C1_06630W_A, NAA20, C1_06660W_A, C1_06750W_A, C1_06760C_A, C1_06800W_A, C1_07050C_A, C1_07060C_A, C1_07090C_A,
C1_07160C_A, C1_07280C_A, C1_07570C_A, C1_07630W_A, C1_07660W_A, C1_07780W_A, C1_07790C_A, C1_07950C_A, C1_07990C_A, C1_08240C_A, C1_08610C_A, PRP11, C1_08860C_A, C1_09000W_A, C1_09220W_A, C1_09310C_A, C1_09330W_A, C1_09340C_A, C1_09520C_A, C1_09540W_A, C1_09610W_A, C1_09710C_A, C1_09790C_A, C1_09810W_A, C1_09840C_A,
C1_10350C_A, C1_10420C_A, C1_10500W_A, C1_10630C_A, C1_10820C_A, C1_10880W_A, C1_10920W_A, C1_10950C_A, C1_10960W_A, C1_11000C_A, C1_11090C_A, C1_11100W_A, C1_11120C_A, C1_11280W_A, C1_11370C_A, C1_11430W_A, C1_11560C_A, C1_11580W_A, C1_11610C_A, YSF3, C1_11880W_A, C1_11910W_A, C1_12110C_A, C1_12180C_A, C1_12280C_A,
C1_12350W_A, C1_12370W_A, C1_12570C_A, C1_12610W_A, C1_12640W_A, MMS2, C1_12680W_A, C1_12920C_A, C1_12930C_A, C1_12950W_A, C1_13030C_A, C1_13370W_A, C1_13650C_A, C1_13720W_A, C1_14030W_A, C1_14050C_A, C1_14080W_A, RSC8, C1_14270W_A, AEP3, RPN11, C1_14470W_A, C2_00190C_A, PRP18, C2_00220C_A,
C2_00230W_A, C2_00320W_A, C2_00360C_A, C2_00390C_A, C2_00490W_A, C2_00650W_A, C2_00750W_A, C2_00840W_A, C2_00900W_A, C2_00940W_A, C2_01030W_A, C2_01070W_A, C2_01160W_A, C2_01250W_A, C2_01260W_A, C2_01440C_A, C2_01530C_A, C2_01630W_A, C2_01680C_A, C2_01740C_A, C2_01860C_A, C2_02000W_A, C2_02150C_A, C2_02190C_A, C2_02330W_A,
C2_02390W_A, C2_02410W_A, C2_02420C_A, C2_02540W_A, C2_02660W_A, C2_02670C_A, C2_02710C_A, MUD2, C2_02820C_A, C2_02840C_A, ERI1, C2_02920W_A, C2_02930C_A, C2_03130W_A, C2_03140C_A, C2_03150C_A, C2_03260W_A, C2_03360W_A, C2_03410W_A, C2_03500W_A, C2_03560C_A, C2_03570C_A, C2_03830W_A, C2_04000C_A, C2_04080W_A,
C2_04110W_A, C2_04120C_A, C2_04130W_A, C2_04180C_A, C2_04320W_A, C2_04330C_A, C2_04380C_A, C2_04400W_A, C2_04450W_A, C2_04850C_A, C2_05170W_A, C2_05220C_A, C2_05270W_A, C2_05520W_A, SNP1, OSH4, C2_05750W_A, C2_05810W_A, C2_05830C_A, C2_05840W_A, C2_05850C_A, C2_05960C_A, C2_06030W_A, PPX1, C2_06120C_A,
C2_06230W_A, C2_06480W_A, C2_06520C_A, SKY2, C2_06790W_A, C2_06890C_A, C2_07040W_A, HSH49, ZTA1, C2_07080C_A, C2_07200W_A, C2_07240C_A, C2_07270W_A, C2_07290W_A, C2_07370W_A, C2_07410W_A, C2_07440C_A, C2_07510W_A, C2_07640W_A, C2_07740W_A, C2_07860W_A, C2_08090W_A, C2_08100W_A, C2_08420W_A, C2_08830W_A,
C2_08840W_A, C2_09070C_A, C2_09160W_A, PPR11, C2_09500W_A, C2_09510C_A, C2_09570C_A, C2_09600C_A, C2_09610W_A, C2_09660W_A, C2_09690C_A, C2_09810C_A, C2_09920W_A, C2_10160W_A, C2_10460C_A, C2_10740C_A, ORC2, C2_10820C_A, C2_10850C_A, C3_00270C_A, C3_00300W_A, C3_00340W_A, C3_00360W_A, C3_00510W_A, C3_00610W_A,
C3_00660W_A, C3_00910W_A, C3_01070C_A, MNE1, C3_01150C_A, C3_01220W_A, C3_01280W_A, C3_01310W_A, C3_01440C_A, C3_01520C_A, C3_01670W_A, C3_02040C_A, C3_02080W_A, C3_02180C_A, C3_02210C_A, C3_02260C_A, C3_02360C_A, C3_02390W_A, C3_02630C_A, C3_02660W_A, C3_02670W_A, C3_02850C_A, C3_02920W_A, WSS1, C3_03160C_A,
C3_03260W_A, C3_03310C_A, C3_03330C_A, C3_03370C_A, C3_03410C_A, C3_03540W_A, C3_03760W_A, C3_03840C_A, C3_03860W_A, C3_04100W_A, C3_04120C_A, C3_04130W_A, C3_04330C_A, C3_04370C_A, SNU13, C3_04420W_A, C3_04460W_A, C3_04510W_A, C3_04690C_A, C3_04730C_A, C3_04970C_A, C3_05010C_A, C3_05110W_A, C3_05140C_A, C3_05150W_A,
C3_05160C_A, C3_05380W_A, C3_05860C_A, C3_06150W_A, C3_06280W_A, C3_06370C_A, C3_06390W_A, C3_06400C_A, C3_06420C_A, C3_06440W_A, C3_06530W_A, C3_06760W_A, C3_06810W_A, C3_06830C_A, C3_06920W_A, C3_06970W_A, C3_07130W_A, C3_07170C_A, C3_07330W_A, C3_07390C_A, C3_07400W_A, C3_07420W_A, C3_07580W_A, C3_07600W_A, C3_07650C_A,
